Organism: Homo sapiens

Regulation collected from pathway and interaction resources:
- MYC (Myc proto-oncogene protein) activates [this gene product] [SPIKE; PMID 17093053]
- E2F4 (Transcription factor E2F4) regulates transcription of [this gene product] [HTRIdb; PMID 17531812]
- hsa-miR-590-3p targets the mRNA of [this gene product] [miRTarBase; PMID 32249364]

Intercellular roles and location: intracellular, transmembrane

Target: NOL6
Identifier: Q9H6R4
Protein name: Nucleolar protein 6